Biotin metabolism (pathway)

ModelSEED model template for microbial. Each reaction is followed by the functional roles that bring it into a model.

PPi + Biotinyl-5-AMP => ATP + H+ + BIOT (rxn00792; conditional)
  requires: Biotin-protein ligase (EC 6.3.4.15) OR biotin---[acetyl-CoA-carboxylase] ligase (EC 6.3.4.15)
H2O + Biocytin <=> L-Lysine + BIOT (rxn00795; conditional)
ATP + CoA + Pimelate => PPi + AMP + Pimeloyl-CoA (rxn02296; conditional)
  requires: Pimeloyl-CoA synthase (EC 6.2.1.14)
L-Alanine + H+ + Pimeloyl-CoA => CoA + CO2 + 8-Amino-7-oxononanoate (rxn02297; conditional)
  requires: 8-amino-7-oxononanoate synthase (EC 2.3.1.47)
S-Adenosyl-L-methionine + 8-Amino-7-oxononanoate <=> 7-8-Diaminononanoate + S-Adenosyl-4-methylthio-2-oxobutanoate (rxn02312; conditional)
  requires: Adenosylmethionine-8-amino-7-oxononanoate aminotransferase (EC 2.6.1.62)
ATP + CO2 + 7-8-Diaminononanoate => ADP + Phosphate + 3 H+ + Dethiobiotin (rxn02277; conditional)
  requires: Dethiobiotin synthetase (EC 6.3.3.3)
CoA + Biotinyl-5-AMP <=> AMP + H+ + Biotinyl-CoA (rxn02669; conditional)
Biotinyl-5-AMP + Apo-[carboxylase] <=> AMP + 2 H+ + Holo-[carboxylase] (rxn06864; conditional)
  requires: biotin---[acetyl-CoA-carboxylase] ligase (EC 6.3.4.15)
NADPH + H+ + d-biotin d-sulfoxide <=> H2O + NADP + BIOT (rxn08179; conditional)
  requires: Biotin sulfoxide reductase (EC 1.-.-.-)
Biocytin + 2 Peptide <=> 2 H2O + Holo-[carboxylase] (rxn15498; gapfilling)
S-Adenosyl-L-methionine + Malonyl-CoA <=> S-Adenosyl-homocysteine + Malonyl-CoA methyl ester (rxn16385; conditional)
H2O + Pimelyl-[acyl-carrier protein] methyl ester <=> Methanol + Pimelyl-[acyl-carrier protein] (rxn16573; gapfilling)
L-Alanine + H+ + Pimelyl-[acyl-carrier protein] => CO2 + 8-Amino-7-oxononanoate + ACP (rxn21864; gapfilling)